Target family: SLC54 Mitochondrial pyruvate carriers
Class: transporter

Members:
- mitochondrial pyruvate carrier 1: MPC1 (mitochondrial pyruvate carrier 1)
- mitochondrial pyruvate carrier 2: MPC2 (mitochondrial pyruvate carrier 2)
- mitochondrial pyruvate carrier 1 like: MPC1L (mitochondrial pyruvate carrier 1 like)